Curated chemical-gene interactions, Comparative Toxicogenomics Database
Organism: Rattus norvegicus

The compound results in decreased activity of protein:
- Cyp19a1 (PMID 39746524)

Interactions in context:
- the compound inhibits the reaction [Serotonin results in increased phosphorylation of MYL2 protein] (PMID 28068085)

Effects on cell and tissue processes:
- the compound inhibits the reaction [1-Methyl-4-phenylpyridinium results in increased negative regulation of oxidative phosphorylation], in PC12 Cells (PMID 29209088)
- the compound inhibits the reaction [1-Methyl-4-phenylpyridinium results in increased positive regulation of reactive oxygen species biosynthetic process], in PC12 Cells (PMID 29209088)
- the compound inhibits the reaction [Phenylephrine results in increased positive regulation of vascular associated smooth muscle contraction], in Aorta, Muscle, Smooth, Vascular, Cells, Cultured (PMID 28068085)
- the compound inhibits the reaction [3-Pyridinecarboxylic acid, 1,4-dihydro-2,6-dimethyl-5-nitro-4-(2-(trifluoromethyl)phenyl)-, Methyl ester results in increased positive regulation of vasoconstriction], in Aorta, Muscle, Smooth, Vascular, Cells, Cultured (PMID 28068085)
- the compound inhibits the reaction [Phenylephrine results in increased positive regulation of vasoconstriction], in Aorta, Muscle, Smooth, Vascular, Cells, Cultured (PMID 28068085)
- the compound inhibits the reaction [Potassium results in increased positive regulation of vasoconstriction], in Aorta, Muscle, Smooth, Vascular, Cells, Cultured (PMID 28068085)

Compound: cyclocurcumin (MeSH C000723449)
